Ca2+ waves activate transcription factor NFAT that in turn controls cell cycle
Calcium wave signaling in cancer cells. JAI PARKASH, et al. Life Sci. ;87(19-22):587-595. PMC2974775, F4

Ca2+ waves activate transcription factor NFAT that in turn controls cell cycle. The changes in Ca2+ waves oscillation frequency can activate transcription factors such as transcription factor NFAT resulting in regulation of cellular transcription. Calcineurin plays a major role in the cell cycle progression through G1 and S phases by regulating CREB1 and the nuclear NFAT. In its inactive phosphorylated state, NFATs localizes in the cytoplasm, but following an increase in [Ca2+]i, the activated calcineurin dephosphorylates NFAT which then translocates to the nucleus and regulates expression of its target genes. The influx of Ca2+ through plasma membrane channels such as the store-operated channel ORAI1 as well as efflux of Ca2+ from the ER can activate calcineurin and NFAT signaling pathway for inducing changes in cell cycle gene expression. Experiments using the “calcium clamp” have shown that the sensitivity of different transcription factors to [Ca2+]i oscillations is highly frequency dependent.

Candidate Homo sapiens genes, from OCR of the figure and alias matching: STIM1, ORAI1, MYC
Candidate Mus musculus genes, from OCR of the figure and alias matching: Stim1, Orai1, Myc
